MNXR205315: reaction in the MetaNetX namespace

Reaction: diphosphate + AMP + 25(R)Tetrahca Coenzyme A + H2O = ATP + CoA + TetraHCA
Not balanced or not checked.
Compounds:
- diphosphate (MNXM11; chebi:33019), HO7P2, charge -3, SMILES [H]OP(=O)([O-])OP(=O)([O-])[O-]
- AMP (MNXM728294; chebi:456215), C10H12N5O7P, charge -2, SMILES NC1=NC=NC2=C1N=CN2[C@@H]1O[C@H](COP(=O)([O-])[O-])[C@@H](O)[C@H]1O
- 25(R)Tetrahca Coenzyme A (MNXM744531; biggM:M00615), C48H80N7O21P3S, charge 0, SMILES CC(C(=O)SCCNC(=O)CCNC(=O)[C@H](O)C(C)(C)COP(=O)(O)OP(=O)(O)OC[C@H]1O[C@@H](N2C=NC3=C2N=CN=C3N)[C@H](O)[C@@H]1OP(=O)(O)O)C(O)CC[C@@H](C)C1CCC2C3C(C[C@H](O)[C@@]21C)[C@@]1(C)CC[C@@H](O)CC1C[C@H]3O
- H2O (WATER; mnx:WATER), H2O, charge 0, SMILES [H]O[H]
- ATP (MNXM3; chebi:30616), C10H12N5O13P3, charge -4, SMILES NC1=NC=NC2=C1N=CN2[C@@H]1O[C@H](COP(=O)([O-])OP(=O)([O-])OP(=O)([O-])[O-])[C@@H](O)[C@H]1O
- CoA (MNXM727276; chebi:57287), C21H32N7O16P3S, charge -4, SMILES CC(C)(COP(=O)([O-])OP(=O)([O-])OC[C@H]1O[C@@H](N2C=NC3=C2N=CN=C3N)[C@H](O)[C@@H]1OP(=O)([O-])[O-])[C@@H](O)C(=O)NCCC(=O)NCCS
- TetraHCA (MNXM733813; hmdb:HMDB0062534), C27H46O6, charge 0, SMILES CC(CCC(O)C(C)C(=O)O)C1CCC2C3C(O)CC4CC(O)CCC4(C)C3CC(O)C12C

The same reaction in each source database:
- VMH HMR_1754: ATP + Coenzyme A + TetraHCA => Water + AMP + Diphosphate + 25(R)Tetrahca Coenzyme A
